BPGM (Homo sapiens): relations recorded in HumanCyc
Pathway Commons derived these pairs by rule from the database's reactions. Any PMIDs belong to those reactions, and may not test the pair.

BPGM catalyses a step that follows the step catalysed by GLYCTK [PMID 21045285]; PGM2L1 [PMID 21045285].
BPGM catalyses a step that precedes the step catalysed by PHGDH [PMID 254224, 10713460, 11751922, 15949708, 17052986, 21045285 and 2 more].